Alcohol dehydrogenase class-3 (gene ADH5, UniProt P11766, HMDBP00780, locus 4q23); also called Alcohol dehydrogenase 5, Alcohol dehydrogenase class chi chain, Alcohol dehydrogenase class-III, FALDH, FDH, GSH-FDH, Glutathione-dependent formaldehyde dehydrogenase, S-(hydroxymethyl)glutathione dehydrogenase

Organism: Homo sapiens
EC: 1.1.1.1, 1.1.1.-, 1.1.1.284
Location: Cytoplasm
General function: Involved in zinc ion binding
Specific function: Class-III ADH is remarkably ineffective in oxidizing ethanol, but it readily catalyzes the oxidation of long-chain primary alcohols and the oxidation of S-(hydroxymethyl) glutathione.
Domains: ADH_zinc_N (PF00107), ADH_N (PF08240)

Reactions:
An alcohol + NAD = an aldehyde or ketone + NADH (experimental data)
Primary alcohol + NAD = Aldehyde + NADH+Hydrogen Ion (experimental data; R00623)
reaction R00754 (experimental data)
reaction R02124 (experimental data)
reaction R04880 (experimental data)
reaction R05233 (experimental data)
reaction R05234 (experimental data)
reaction R06917 (experimental data)
reaction R06927 (experimental data)
reaction R06983 (experimental data)
reaction R07105 (experimental data)
reaction R08281 (experimental data)
reaction R08306 (experimental data)
reaction R08310 (experimental data)

Associated metabolites:
NAD; NADH; Ethanol (PMID 16792560); S-Hydroxymethylglutathione; Choline; Glycerol; NADP; NADPH; Vitamin A; 3,4-Dihydroxyphenylglycol; Acetaldehyde; Betaine aldehyde; Zinc; Retinal; S-Formylglutathione; Water; 9-cis-Retinal; 3,4-Dihydroxymandelaldehyde; 3a,7a-Dihydroxy-5b-cholestan-26-al; Dodecanoic acid (PMID 17139284, 17016423, 10592235); Hydrogen Ion; trans-3-Chloro-2-propene-1-ol; trans-3-Chloroallyl aldehyde; cis-3-Chloro-2-propene-1-ol; cis-3-Chloroallyl aldehyde; 1-Hydroxymethylnaphthalene; 1-Naphthaldehyde; (2-Naphthyl)methanol; 2-Naphthaldehyde; Chloral hydrate; 2,2,2-Trichloroethanol; Aldophosphamide; Alcophosphamide; 2-Phenyl-1,3-propanediol monocarbamate; 3-Carbamoyl-2-phenylpropionaldehyde; 4-Hydroxy-5-phenyltetrahydro-1,3-oxazin-2-one; 5-Phenyl-1,3-oxazinane-2,4-dione

Pathways:
Chemical carcinogenesis - DNA adducts (map05204); Drug metabolism - cytochrome P450 (map00982); fatty acid metabolism; Glycolysis / Gluconeogenesis (map00010); Metabolism of xenobiotics by cytochrome P450 (map00980); Retinol metabolism (map00830); Tyrosine metabolism (map00350)

Gene Ontology:
Biological process: ethanol oxidation; aging; ethanol catabolic process; retinoid metabolic process; formaldehyde catabolic process; peptidyl-cysteine S-nitrosylation; positive regulation of blood pressure; respiratory system process; response to lipopolysaccharide; response to nitrosative stress; response to redox state
Cellular component: mitochondrion; nucleus
Function: ion binding; cation binding; metal ion binding; binding; catalytic activity; transition metal ion binding; zinc ion binding; oxidoreductase activity; oxidoreductase activity, acting on ch-oh group of donors; oxidoreductase activity, acting on the ch-oh group of donors, nad or nadp as acceptor; s-(hydroxymethyl)glutathione dehydrogenase activity
Molecular function: nucleotide binding; electron carrier activity; metal ion binding; zinc ion binding; fatty acid binding; alcohol dehydrogenase (NAD) activity; formaldehyde dehydrogenase activity; S-(hydroxymethyl)glutathione dehydrogenase activity
Process: metabolic process; small molecule metabolic process; alcohol metabolic process; oxidation reduction; monohydric alcohol metabolic process; ethanol metabolic process; ethanol oxidation

References:
PMID 15489334, PMID 19608861, PMID 19413330, PMID 2818582, PMID 2679557, PMID 1446828, PMID 3365377, PMID 8494891, PMID 8460164, PMID 9018047